MNXR173084: Isocitrate:NADP+ oxidoreductase (decarboxylating)

Reaction: 2-oxoglutarate + CO2 + NADPH = D-erythro-isocitrate + NADP(+)
Mass and charge balanced.
EC numbers: 1.1.1.42 (isocitrate dehydrogenase (NADP(+)))

The same reaction in each source database:
- ModelSEED rxn15023 (Isocitrate:NADP+ oxidoreductase (decarboxylating); R00267): NADP + D-erythro-Isocitric acid = NADPH + CO2 + 2-Oxoglutarate
